Pathway figure: Underlying mechanism of mitophagy in influencing COPD with different phenotypes
Paper: The Underlying Role of Mitophagy in Different Regulatory Mechanisms of Chronic Obstructive Pulmonary Disease. Jian-Yu Liu, et al. Int J Chron Obstruct Pulmon Dis. 2020;15:2167-2177. PMC7501977, F1
Automatic matches of the figure's words to Homo sapiens gene names (unchecked): NLRP3, GAN, OPTN, MICE, PINK1, LRRC2, MAVS, MLKL
Automatic matches of the figure's words to Mus musculus gene names (unchecked): ac, Nlrp3, Gan, Optn, Pink1, Lrrc2, Mavs, Mlkl

Caption: The underlying mechanism of mitophagy in influencing COPD with different phenotypes. (A) The stimulus of smoking-induced stress induces excessive generation of ROS, injuries to mitochondria and impaired mitophagy, and these ROS target DNA, leading to DNA damage foci formation, which causes cellular senescence and establishes a vicious cycle. (B) In the lung tissue of COPD patients, several inflammatory cells, such as macrophages, neutrophils and CD8+ T cells, and cytokines were observed, including IFNγ, IL-6, NFκB and TNFα. Insufficient mitophagy cannot eliminate damaged mitochondria efficiently, which leads to the generation of excessive ROS, ATP and proteolytic enzymes. (C) Emphysema is caused by the basic pathological changes of COPD. CS-induced necroptosis contributes to the alteration observed in emphysema, and the phosphorylation of MLKL plays a precursor role in necroptosis-related emphysema, which can be attenuated by Mdivi-1 and PINK1 knockout. (D) Infections with bacteria or viruses can also act on molecular targets of mitophagy under conditions of mitophagy dysfunction. ROS constitute a defensive mechanism for pathogens, and overstimulated mitophagy can weaken this protective effect of ROS. The innate immune system is also affected by mitophagy through many signaling pathways, such as the TBK1 pathway.
